Possible Homo sapiens genes, matched automatically to the figure's text: PPARA, RXRA, HMGCR, ABCG5, ABCG8
Possible Mus musculus genes, matched automatically to the figure's text: ag, fa, Ppara, Rxra, Hmgcr, Abcg5, Abcg8

Caption: Schematic of the mechanism of abnormal cholesterol transport in the 827G cybrids. A possible pathologic mechanism of cholesterol gallstone formation in the 827G cybrids. The 827A>G variant of the B4b′d′e′j haplogroups led to decreased abundance of proteins related to OXPHOS and to further dysfunction. On the one hand, the levels of acetyl coenzyme A, used for cholesterol synthesis, decreased due to downregulation of fatty acid oxidation and TCA metabolism processes; on the other hand, high ROS levels in the 827G cybrids further activated mitochondrial retrograde signaling pathways, including the JNK and AMPK pathways. The JNK pathway reduced biogenesis of OXPHOS complexes, which further aggregated mitochondrial dysfunction. Moreover, downregulation of PPARα/RXRα inhibited cholesterol efflux into peripheral blood through the transporter ABCA1. However, AMPK activation may have increased the levels of the transporter ABCG5/8, thus increasing the risk of cholesterol entering the bile and gallbladder.
Paper: A Mitochondrial DNA Variant Elevates the Risk of Gallstone Disease by Altering Mitochondrial Function. Dayan Sun, et al. Cell Mol Gastroenterol Hepatol. 2021;11(4):1211-1226.e15. PMC8053626, F6
Pathway figure: The mechanism of abnormal cholesterol transport in the 827G cybrids
